Relationships between SLC6A14, F508del-CFTR, and nitric oxide signaling pathway
Update on SLC6A14 in lung and gastrointestinal physiology and physiopathology: focus on cystic fibrosis. Manon Ruffin, et al. Cell Mol Life Sci. 2020;77(17):3311-3323. PMC7426304, Fig. 3

Relationships between SLC6A14, F508del-CFTR, and nitric oxide signaling pathway. CF cystic fibrosis, ASL airway surface liquid, AA amino acids, Na+ sodium ions, Cl− chloride ions, HCO3- bicarbonate ions, iNOS inducible NO synthetase, NO nitric oxide
